13CO2 Enrichment Experiment to Study the Synthesis Pathways of Polyunsaturated Fatty Acids of the Haptophyte Tisochrysis lutea
A 13CO2 Enrichment Experiment to Study the Synthesis Pathways of Polyunsaturated Fatty Acids of the Haptophyte Tisochrysis lutea. Marine Remize, et al. Mar Drugs. 2022 Jan;20(1):22. PMC8779623, F9

Hypothesized pathways to produce 18:5n-3 in T. lutea. Numbers in boxes correspond to final mean AE value, and number in the yellow box the mean value of ratio of the two surrounding fatty acids. The triangles symbolize the desaturases (front-end in yellow and methyl-end in purple), the circles the enzymes involved PKS pathway (KR: 3-ketoacyl synthase, KS: 3-ketoacyl-ACP-reductase, DH: dehydrase, 2.2I: 2-trans, 2-cis isomerase, 2.3I: 2-trans, 2-cis isomerase, ER: enoyl reductase). The directions with dashed arrows cannot be proven with the enrichment dynamics.
